Target: LILRA6
Organism: Homo sapiens
Identifier: Q6PI73
Protein name: Leukocyte immunoglobulin-like receptor subfamily A member 6

Regulation collected from pathway and interaction resources:
BOC (Brother of CDO) acts on LILRA6 [Cellinker, Wojtowicz2020; PMID 32822567]
CEACAM21 (Cell adhesion molecule CEACAM21) acts on LILRA6 [Cellinker, Wojtowicz2020; PMID 32822567]
FGFR4 (Fibroblast growth factor receptor 4) acts on LILRA6 [Cellinker, Wojtowicz2020; PMID 32822567]
MOG (Myelin-oligodendrocyte glycoprotein) acts on LILRA6 [Cellinker, Wojtowicz2020; PMID 32822567]
MPZ (Myelin protein P0) acts on LILRA6 [Cellinker, Wojtowicz2020; PMID 32822567]
TNFRSF12A (Tumor necrosis factor receptor superfamily member 12A) acts on LILRA6 [Cellinker, Wojtowicz2020; PMID 32822567]

Intercellular roles and location: adhesion, cell adhesion, cell surface, plasma membrane, plasma membrane transmembrane, receptor, transmembrane